Ortholog: azurocidin
KEGG ortholog K24665
Symbol: AZU1

Pathways
Phagosome (map04145)
Neutrophil extracellular trap formation (map04613)

Functional classification
KEGG Orthology (KO) > Brite Hierarchies > Protein families: metabolism > Peptidases and inhibitors
Peptidases and inhibitors > Serine peptidases > Family S1: chymotrypsin family

Genes in model organisms
Homo sapiens (human): AZU1

References
Almeida RP et al. Complementary DNA sequence of human neutrophil azurocidin, an antibiotic with extensive homology to serine proteases. Biochem Biophys Res Commun 177:688-95 (1991) PMID:2049091
